Organism: Homo sapiens
Source: HGNC, mainclass

Members (25):
- AURKAIP1, CHCHD1, MRPS10, MRPS11, MRPS12, MRPS14, MRPS15, MRPS16, MRPS17, MRPS18B, MRPS18C, MRPS2, MRPS21, MRPS22, MRPS23, MRPS24, MRPS25, MRPS26, MRPS27, MRPS28, MRPS31, MRPS33, MRPS34, MRPS35, PTCD3

Category: Small subunit mitochondrial ribosomal proteins